Transcription factor: E2F1 (E2F transcription factor 1)
Species: Homo sapiens
Database: CollecTRI
Content: signed transcription factor to target gene interactions collected from curated and text-mined resources

Activated targets (282):
- ABCB1 (ATP binding cassette subfamily B member 1): ExTRI, NTNU curated, SIGNOR, TRRUST; PMID 23542036
- ABCG2: ExTRI, NTNU curated; PMID 24276245
- ALG5 (ALG5 dolichyl-phosphate beta-glucosyltransferase): HTRI (sign from the factor's usual mode); PMID 12629508
- ANGPT2: ExTRI, NTNU curated, TFactS; PMID 20516113
- APAF1: DoRothEA-A, ExTRI, HTRI, NTNU curated, Pavlidis2021, TFactS, TRRUST; PMID 11389439, 12149244, 12766778, 15972851, 17600109, 18056406, 18093951, 18524851, 18951482
- ASF1B: DoRothEA-A, ExTRI, GEREDB, HTRI, NTNU curated, TFactS, TRRUST; PMID 17328667
- ATAD2: ExTRI, NTNU curated, TRRUST (sign from the factor's usual mode); PMID 22771493
- ATG10: TFactS; PMID 19657746
- ATG12: TFactS; PMID 19657746
- ATG4A: TFactS; PMID 19657746
- ATG4B: TFactS; PMID 19657746
- ATG4D: TFactS; PMID 19657746
- ATG5: TRRUST; PMID 18408756
- ATG7: TFactS; PMID 19657746
- ATG9A: TFactS; PMID 19657746
- ATM (ATM serine/threonine kinase): ExTRI, GEREDB, NTNU curated, Pavlidis2021, SIGNOR, TFactS, TRRUST; PMID 12527885, 22832221, 23993922
- AURKA (aurora kinase A): TRRUST; PMID 20300951
- AURKB: TRRUST (sign from the factor's usual mode); PMID 15033491
- AXIN2: TFactS; PMID 15766563
- B4GALT1: TFactS; PMID 20538716
- BAX: GEREDB; PMID 11095619, 12370749, 14514686, 15255934, 9748148
- BBC3: ExTRI, NTNU curated, SIGNOR, TFactS, TRRUST; PMID 14684737, 17263886
- BCL2: DoRothEA-A, ExTRI, HTRI, NTNU curated, TFactS, TRRUST; PMID 11559537, 12679318, 17404573
- BCL2L11: ExTRI, NTNU curated; PMID 16243973, 19893569, 23152504
- BID: GEREDB, Pavlidis2021; PMID 15240700
- BIN1: ExTRI, NTNU curated, TFactS (sign from the factor's usual mode); PMID 18348166, 19629135
- BIRC5: ExTRI, NTNU curated, TFactS, TRRUST; PMID 15271987, 16601104, 17848598, 19102934, 19497660, 23449974
- BMI1 (BMI1 proto-oncogene, polycomb ring finger): ExTRI, NTNU curated, TFactS, TRRUST; PMID 16582100, 17360938, 23796898
- BMP4: DoRothEA-A, HTRI (sign from the factor's usual mode); PMID 12629508
- BNIP3: ExTRI, NTNU curated, TFactS; PMID 18096822, 19088195
- BORA: HTRI (sign from the factor's usual mode); PMID 15033491
- BRCA1: DoRothEA-A, ExTRI, HTRI, NTNU curated, Pavlidis2021, TFactS, TRRUST; PMID 10660629, 17106239, 18660752, 19466541, 20068145, 23108140, 23285190
- CALR: GEREDB (sign from the factor's usual mode); PMID 16472123
- CASP3: ExTRI, NTNU curated; PMID 22493456
- CASP7: TRRUST; PMID 12766778
- CASP8: Pavlidis2021; PMID 15240700
- CAV1: NTNU curated (sign from the factor's usual mode); PMID 10684646
- CBX5: DoRothEA-A, HTRI (sign from the factor's usual mode); PMID 12629508
- CCL3: CytReg, TRRUST (sign from the factor's usual mode); PMID 17707233
- CCNA2: ExTRI, NTNU curated, TFactS; PMID 10594784, 11264255, 14681231, 20580656, 24335704, 7623816, 9178900
- CCNB1: ExTRI, GEREDB, NTNU curated, TRRUST; PMID 11133765, 11577016, 22508987
- CCND1: ExTRI, GEREDB, NTNU curated, Pavlidis2021, TFactS, TRRUST; PMID 10504464, 10594784, 17998543, 19876926, 20220142, 20655656, 22768064, 23078099, 23543735, 7929342, 8137237, 8618861 and 1 more
- CCND3: ExTRI, NTNU curated, TFactS; PMID 12611887, 16300731
- CCNE1: DoRothEA-A, ExTRI, GOA, NTNU curated, SIGNOR, TFactS, TRRUST; PMID 10504464, 1059478, 10594784, 11526499, 12565705, 14618416, 17471231, 19564413, 20220142, 20410059, 21454377, 21653699 and 8 more
- CCNE2: ExTRI, NTNU curated; PMID 15767783
- CD2AP (CD2 associated protein): ExTRI, NTNU curated, Pavlidis2021, SIGNOR, TRRUST; PMID 22880102
- CDAN1: ExTRI, NTNU curated, TFactS, TRRUST; PMID 19336738
- CDC25A: GEREDB, SIGNOR, TFactS; PMID 11154267, 11799067, 19633359
- CDC45: TFactS; PMID 10692433
- CDC6: ExTRI, GEREDB, NTNU curated, TFactS, TRRUST; PMID 11799067, 12411495, 18541154, 19633359
- CDCA4 (cell division cycle associated 4): DoRothEA-A, GEREDB, HTRI, TFactS; PMID 16984923
- CDCA7: ExTRI, GEREDB, NTNU curated, TFactS, TRRUST; PMID 16580749
- CDK1: DoRothEA-A, ExTRI, NTNU curated, SIGNOR, TFactS, TRRUST; PMID 11799067, 12629169, 12760745, 14618416, 15510213, 17108174, 7623816, 8137237
- CDK2 (cyclin dependent kinase 2): ExTRI, NTNU curated; PMID 22185819
- CDK4: GEREDB; PMID 9389735
- CDKN1A: ExTRI, GEREDB, NTNU curated, TFactS, TRRUST; PMID 10030670, 10702805, 15048076, 16923815, 17008321, 17167174, 9191053, 9748148
- CDKN1B: ExTRI, NTNU curated, TFactS; PMID 15713665, 19077036, 21840777, 22955272, 23393547
- CDKN1C: ExTRI, NTNU curated, TFactS, TRRUST; PMID 17173074, 20106982
- CDKN2A: ExTRI, NTNU curated, Pavlidis2021, TFactS, TRRUST; PMID 10594030, 10914734, 11062467, 11314038, 11526499, 11705881, 11870517, 12695664, 12766778, 15175242, 15716352, 16211008 and 7 more
- CDKN2C: ExTRI, NTNU curated, TFactS; PMID 12077144, 22504641
- CDKN2D: ExTRI, NTNU curated; PMID 21765927, 22476863
- CDT1: GEREDB, TFactS; PMID 14990995
- CHEK1: ExTRI, NTNU curated, TFactS, TRRUST; PMID 14504477, 18660752
- CHEK2: TRRUST; PMID 15024084
- CREBBP: TRRUST (sign from the factor's usual mode); PMID 9238849
- CRYAA: ExTRI (sign from the factor's usual mode); PMID 11095619
- CTNNBIP1 (catenin beta interacting protein 1): DoRothEA-A, TFactS, TRRUST; PMID 21310950, 21532622
- CTNND2: ExTRI, NTNU curated, SIGNOR, TFactS; PMID 18302937, 21106062
- CTSV: ExTRI, NTNU curated, TRRUST (sign from the factor's usual mode); PMID 23542171
- CUX1: TRRUST (sign from the factor's usual mode); PMID 18347061
- CYP27B1: HTRI (sign from the factor's usual mode); PMID 12629508
- DAPK2: ExTRI, NTNU curated, TFactS, TRRUST; PMID 18521079
- DBF4: DoRothEA-A, ExTRI, HTRI, NTNU curated, TFactS, TRRUST; PMID 12015319, 18503552
- DCC: DoRothEA-A, HTRI (sign from the factor's usual mode); PMID 12629508
- DDB2: ExTRI, NTNU curated, TFactS; PMID 17173070
- DGKI (diacylglycerol kinase iota): DoRothEA-A, HTRI (sign from the factor's usual mode); PMID 12629508
- DHFR: ExTRI, NTNU curated, SIGNOR, TFactS, TRRUST; PMID 10336493, 10597240, 12565705, 14618416, 15481443, 20580656, 7494286, 8441401, 8816912, 9096302, 9819401
- DIABLO: ExTRI, NTNU curated, TFactS; PMID 16617145, 18660514
- DLK1: ExTRI, GEREDB, NTNU curated, SIGNOR, TFactS; PMID 19874716
- DNMT1: Pavlidis2021, TFactS, TRRUST; PMID 15867357, 17575144, 24502362
- DOK1: ExTRI, NTNU curated, TRRUST; PMID 23028047
- DRAM1: GEREDB, TFactS, TRRUST; PMID 18408756
- DROSHA: ExTRI, NTNU curated, TRRUST; PMID 24909689
- DSCC1: ExTRI, NTNU curated; PMID 24465681
- DTL: ExTRI, NTNU curated, TFactS; PMID 18213392
- DUSP1 (dual specificity phosphatase 1): ExTRI, NTNU curated, TFactS, TRRUST; PMID 17471234, 17638884
- DUSP4: ExTRI, NTNU curated; PMID 17452331
- DUT: ExTRI, NTNU curated; PMID 19015155
- DYRK1A: TFactS; PMID 18366763
- E2F1: ExTRI, HTRI, NTNU curated, TFactS, TRRUST; PMID 10760093, 11570822, 12063292, 14576826, 14627987, 15073182, 16725311, 17570542, 17976373, 18632648, 22911364, 7958836 and 1 more
- E2F3: ExTRI (sign from the factor's usual mode); PMID 20460525
- E2F6: TFactS, TRRUST; PMID 16107498
- ECT2: DoRothEA-A, ExTRI, HTRI, NTNU curated, Pavlidis2021, TFactS, TRRUST; PMID 19015243, 21886810
- EGF: GEREDB; PMID 19276347
- EGR1: ExTRI, GEREDB, NTNU curated, TFactS; PMID 19276347, 24619556
- EI24: ExTRI, NTNU curated; PMID 24014029
- EIF2AK2: ExTRI, NTNU curated; PMID 18535617
- ELF4 (E74 like ETS transcription factor 4): ExTRI, NTNU curated, SIGNOR, TFactS; PMID 20805247
- ERCC1: TRRUST; PMID 22159227
- ERCC5: ExTRI, NTNU curated, TRRUST; PMID 17893230
- ETV4 (ETS variant transcription factor 4): GEREDB, TRRUST; PMID 18687701
- EYA2: DoRothEA-A, HTRI (sign from the factor's usual mode); PMID 12629508
- EYA4: HTRI (sign from the factor's usual mode); PMID 12629508
- EZH2: GEREDB; PMID 19893569
- FANCA: TRRUST; PMID 18438432
- FANCD2: TFactS; PMID 18438432
- FBN2: TFactS; PMID 19142862
- FBXL16: TFactS; PMID 20043084
- FBXO43: TFactS; PMID 18439978
- FBXO5: TFactS; PMID 18439978
- FGFR1: DoRothEA-A, ExTRI, HTRI, NTNU curated, Pavlidis2021, TFactS, TRRUST; PMID 19303924
- FGFR2: TFactS; PMID 12944911
- FLT1: TFactS, TRRUST; PMID 20516113
- FOXD3: GEREDB (sign from the factor's usual mode); PMID 21062864
- FOXM1 (forkhead box M1): ExTRI, NTNU curated, TRRUST; PMID 21518729, 22802261
- FOXO1: ExTRI, GEREDB, NTNU curated, TFactS; PMID 17482685
- FOXO3: ExTRI, GEREDB, NTNU curated; PMID 17482685
- FSHR: ExTRI, GEREDB, NTNU curated, TRRUST (sign from the factor's usual mode); PMID 11883315
- FZD1: ExTRI, NTNU curated, TRRUST; PMID 20051274, 23806799
- GAB2: TFactS; PMID 15574337
- GABARAPL1: TFactS; PMID 19657746
- GABARAPL2: TFactS; PMID 19657746
- GINS3: TRRUST (sign from the factor's usual mode); PMID 17127213
- GMNN: GEREDB, TFactS; PMID 14990995
- GPR19: ExTRI, NTNU curated (sign from the factor's usual mode); PMID 22912338
- GRAMD4: GOA; PMID 15565177
- GRAP: HTRI (sign from the factor's usual mode); PMID 12629508
- GTF2H4: HTRI (sign from the factor's usual mode); PMID 12629508
- H2AC17: TFactS; PMID 8628255
- H2AC4: GEREDB; PMID 8628255
- H2BC11: HTRI (sign from the factor's usual mode); PMID 12629508
- H4C9: HTRI (sign from the factor's usual mode); PMID 12629508
- HELLS: NTNU curated, Pavlidis2021, TFactS; PMID 21453717
- HIC1: ExTRI, NTNU curated, SIGNOR, TFactS, TRRUST; PMID 19015639, 19491197
- HMGA1: ExTRI, NTNU curated, Pavlidis2021, TRRUST; PMID 22389255
- HMGN1: ExTRI, NTNU curated (sign from the factor's usual mode); PMID 24453336
- HMGN2: ExTRI, NTNU curated (sign from the factor's usual mode); PMID 24453336
- HOXB9: DoRothEA-A; PMID 25136922
- HRK: ExTRI, NTNU curated; PMID 14684737, 21564512
- ID4: ExTRI, GEREDB, NTNU curated; PMID 19783986
- IGF1R: TFactS; PMID 19703789
- IGF2: GEREDB; PMID 19276347
- IL1B (interleukin 1 beta): CytReg, TRRUST; PMID 17707233
- IL23A: CytReg, TRRUST (sign from the factor's usual mode); PMID 17707233
- INSR: ExTRI, NTNU curated; PMID 19703789
- ISYNA1: ExTRI, NTNU curated, SIGNOR, TFactS, TRRUST; PMID 15464731, 19584537
- JUN: TFactS; PMID 11799067
- KCNA3 (potassium voltage-gated channel subfamily A member 3): HTRI (sign from the factor's usual mode); PMID 12629508
- KCNH1 (potassium voltage-gated channel subfamily H member 1): ExTRI, NTNU curated; PMID 21655246
- KCNJ11: ExTRI, GEREDB, NTNU curated (sign from the factor's usual mode); PMID 19597485, 20181095
- KDR: TFactS, TRRUST; PMID 20516113
- KIF23 (kinesin family member 23): DoRothEA-A, ExTRI, HTRI, NTNU curated, Pavlidis2021, TFactS; PMID 19015243
- KIF2C: ExTRI, NTNU curated, TFactS, TRRUST (sign from the factor's usual mode); PMID 18440323, 23610368
- KIR3DL1: ExTRI, NTNU curated, TFactS, TRRUST; PMID 18358829, 19176033
- KLF6: ExTRI, NTNU curated; PMID 17471234
- LACTB: HTRI (sign from the factor's usual mode); PMID 12629508
- LHX2: ExTRI, NTNU curated; PMID 23036195
- LIG4: GEREDB (sign from the factor's usual mode); PMID 7534293
- LRBA: ExTRI, NTNU curated, SIGNOR, TRRUST; PMID 15064745
- MAP1LC3A: TFactS, TRRUST; PMID 18408756
- MAP1LC3B (microtubule associated protein 1 light chain 3 beta): GEREDB, TFactS; PMID 18408756, 19657746
- MAP3K5: DoRothEA-A, HTRI, Pavlidis2021, TFactS, TRRUST; PMID 16476732, 16512785, 17287612, 19610065
- MAPK1: TFactS; PMID 18396012
- MAPK8: TRRUST (sign from the factor's usual mode); PMID 20800677
- MAT2A: ExTRI, NTNU curated, TFactS; PMID 17317269
- MCM10: TFactS; PMID 15195143
- MCM5: NTNU curated, TFactS, TRRUST; PMID 11799067, 17210690
- MCM6: TFactS; PMID 10327050
- MCM7: GEREDB, TFactS; PMID 14990995
- MCM8: ExTRI, GEREDB, NTNU curated, TFactS, TRRUST; PMID 16325355
- MCPH1: ExTRI, NTNU curated, SIGNOR, TRRUST; PMID 22136275
- MEFV: TRRUST; PMID 20805247
- MEIS1: DoRothEA-A, HTRI (sign from the factor's usual mode); PMID 12629508
- MFAP1 (microfibril associated protein 1): HTRI (sign from the factor's usual mode); PMID 12629508
- MMP14: ExTRI, NTNU curated (sign from the factor's usual mode); PMID 22086850
- MMP15: ExTRI, NTNU curated; PMID 22086850
- MT1G: DoRothEA-A, ExTRI, GEREDB, GOA, HTRI, NTNU curated, SIGNOR, TFactS, TRRUST; PMID 15731768, 15735762
- MUC4: ExTRI, NTNU curated, SIGNOR, TRRUST; PMID 22537161
- MXD3: Pavlidis2021, TFactS; PMID 12444919
- MYB: DoRothEA-A, GEREDB, TFactS, TRRUST; PMID 10567569, 15867358, 16299810, 7565760, 7929342, 8137237
- MYBL2: ExTRI, NTNU curated, SIGNOR, TRRUST; PMID 14618416, 16299810
- MYC: DoRothEA-A, ExTRI, HTRI, NTNU curated, TFactS, TRRUST; PMID 11705881, 12629508, 1549358, 1567856, 24038073, 2721961, 7753559, 8208548, 8355712
- MYCN: DoRothEA-A, ExTRI, HTRI, NTNU curated, TFactS, TRRUST; PMID 12438307, 14645238, 16931907
- MYH10: TRRUST (sign from the factor's usual mode); PMID 8931991
- NCOA3: ExTRI, NTNU curated, TFactS; PMID 16916939, 23660594
- NELL2 (neural EGFL like 2): ExTRI, NTNU curated, Pavlidis2021, TRRUST; PMID 23829315
- NEUROG3: ExTRI, NTNU curated; PMID 21490060
- NFYA (nuclear transcription factor Y subunit alpha): ExTRI (sign from the factor's usual mode); PMID 18342022
- NKX6-1: HTRI (sign from the factor's usual mode); PMID 12629508
- NOL9: DoRothEA-A (sign from the factor's usual mode); PMID 21310950
- NOX4: ExTRI, GEREDB, NTNU curated, SIGNOR, TFactS, TRRUST; PMID 18554521
- NPAT (nuclear protein, coactivator of histone transcription): Pavlidis2021, TFactS, TRRUST; PMID 12527885, 12665581
- NRIP1: ExTRI, NTNU curated, TRRUST; PMID 22629304
- NRP1: ExTRI, NTNU curated, Pavlidis2021, TFactS; PMID 17178835
- NUSAP1: ExTRI, NTNU curated (sign from the factor's usual mode); PMID 22349817
- OAZ2: HTRI (sign from the factor's usual mode); PMID 12629508
- OPRM1: ExTRI, NTNU curated, TFactS; PMID 19765550
- PA2G4: TFactS; PMID 21085677
- PCNA: ExTRI, GEREDB, NTNU curated, SIGNOR, TFactS, TRRUST; PMID 11133765, 12468739, 1261188, 12782299, 14618416, 20580656, 23078099, 7623816, 8903355, 9389735, 9649317
- PCSK6: ExTRI, GEREDB, NTNU curated, Pavlidis2021, TFactS, TRRUST; PMID 17825503
- PCYT1A: GEREDB, TFactS; PMID 20096375
- PDGFB: ExTRI, NTNU curated; PMID 24014887
- PDGFRA: TFactS; PMID 18323664
- PDK4: ExTRI, GEREDB, NTNU curated, TFactS, TRRUST; PMID 18667418, 21625432
- PDPN: DoRothEA-A (sign from the factor's usual mode); PMID 21310950
- PEG10 (paternally expressed 10): TRRUST (sign from the factor's usual mode); PMID 18625225
- PFKFB1 (6-phosphofructo-2-kinase/fructose-2,6-biphosphatase 1): TFactS; PMID 12139485
- PIN1: ExTRI, GEREDB, NTNU curated, TRRUST; PMID 20376080, 20922712
- PLAU: ExTRI, NTNU curated; PMID 10688648
- PLK1: ExTRI, NTNU curated, TFactS, TRRUST; PMID 18439978, 24076372
- PLK3: TFactS; PMID 18439978
- PLK4: ExTRI, NTNU curated, TFactS; PMID 18439978
- PMAIP1 (phorbol-12-myristate-13-acetate-induced protein 1): ExTRI, NTNU curated (sign from the factor's usual mode); PMID 18042711
- POLA1: Pavlidis2021, TFactS; PMID 18347061, 7929342
- POLA2 (DNA polymerase alpha 2, accessory subunit): TFactS (sign from the factor's usual mode)
- POLD1: TFactS; PMID 11799067
- POLE2: TFactS; PMID 11433027
- POLE3: ExTRI, NTNU curated, TFactS; PMID 16403426
- PPARG: ExTRI, GEREDB, NTNU curated, SIGNOR, TFactS, TRRUST; PMID 12110166, 15711575, 20971808
- PPP1R13B: ExTRI, NTNU curated, TFactS, TRRUST; PMID 15706352, 15731768, 21479363
- PPT2: HTRI (sign from the factor's usual mode); PMID 12629508
- PTGS1: TFactS; PMID 10998368
- PTGS2: ExTRI, NTNU curated; PMID 15867358
- PTPRO: TFactS, TRRUST; PMID 18644370
- PTTG1: ExTRI, NTNU curated, Pavlidis2021, TFactS; PMID 19837943
- PURA: ExTRI, NTNU curated, Pavlidis2021, TFactS; PMID 16741925
- RACGAP1: DoRothEA-A, ExTRI, HTRI, NTNU curated, Pavlidis2021, TFactS, TRRUST; PMID 19015243, 21886810
- RAD51: DoRothEA-A, ExTRI, HTRI, IntAct, NTNU curated, TFactS, TRRUST; PMID 12629508, 16398215, 17218262, 23285190
- RASGEF1B (RasGEF domain family member 1B): GEREDB, SIGNOR, TRRUST; PMID 18396012
- RASGRP1: GEREDB, SIGNOR, TRRUST; PMID 18396012
- RASSF1: ExTRI, NTNU curated (sign from the factor's usual mode); PMID 20877461, 23251702
- RB1: DoRothEA-A, ExTRI, NTNU curated, Pavlidis2021, TFactS, TRRUST; PMID 10490838, 11268000, 11533237, 11818069, 14627987, 14681231, 15016799, 15618023, 15985428, 16081466, 16188218, 16230367 and 4 more
- RBM38: ExTRI, NTNU curated, TRRUST; PMID 22798430
- RECQL4: GEREDB (sign from the factor's usual mode); PMID 21045146
- RELA: DoRothEA-A; PMID 24755270
- RHOBTB2: ExTRI, GEREDB, NTNU curated; PMID 18039672
- RNF2: TRRUST (sign from the factor's usual mode); PMID 17873902
- RPA2: ExTRI, NTNU curated, TRRUST; PMID 11313881
- RRM1: SIGNOR, TRRUST; PMID 14618416
- RRM2: TRRUST; PMID 19416980
- RRP1B: TFactS, TRRUST; PMID 20040599
- SAFB (scaffold attachment factor B): DoRothEA-A, HTRI (sign from the factor's usual mode); PMID 12629508
- SELE: ExTRI, NTNU curated; PMID 22240023
- SERPINB5: ExTRI, NTNU curated, SIGNOR, TRRUST; PMID 20197383
- SIAH1: ExTRI, GEREDB, NTNU curated, TFactS; PMID 18627426, 20187294
- SIRT1: GEREDB; PMID 16892051
- SIVA1: ExTRI, GEREDB, NTNU curated, TFactS, TRRUST; PMID 15105421
- SKP2: ExTRI, NTNU curated, Pavlidis2021, TFactS, TRRUST; PMID 16331253, 17471231, 17483325, 20424123, 22372491, 23348237, 23352642, 24574749
- SLC11A1: ExTRI, NTNU curated; PMID 21453717
- SMARCA5: DoRothEA-A, HTRI (sign from the factor's usual mode); PMID 12629508
- SNAI2: GEREDB (sign from the factor's usual mode); PMID 21062864
- SRSF2: ExTRI, NTNU curated; PMID 18806759, 20639906
- STIL: TFactS; PMID 18649360
- STMN1: ExTRI, NTNU curated, Pavlidis2021; PMID 22911364
- SUZ12: GEREDB; PMID 11564866
- TERT: ExTRI, GEREDB, NTNU curated, TFactS, TRRUST; PMID 11433024, 12368233, 16264179, 18818403, 19358274, 21411498, 22207128, 22654424
- TGFB1: ExTRI, GEREDB, NTNU curated; PMID 9205103
- TGFB2: CytReg; PMID 15290353
- THBS1: ExTRI, NTNU curated, Pavlidis2021, TFactS, TRRUST; PMID 20976175
- TK1: TFactS; PMID 11799067
- TNF: CytReg, TRRUST (sign from the factor's usual mode); PMID 17707233
- TNFSF11: CytReg, DoRothEA-A, ExTRI, HTRI, NTNU curated, Pavlidis2021, TFactS, TRRUST; PMID 18381203
- TOP1: TFactS; PMID 7734951
- TOP2A: TRRUST; PMID 11313881
- TOPBP1 (DNA topoisomerase II binding protein 1): TFactS; PMID 15195143
- TP53: ExTRI, NTNU curated, TFactS, TRRUST; PMID 12625370, 12675512, 15706352, 21441950, 22241525, 23954287, 8557038
- TP53BP2: DoRothEA-A, ExTRI, HTRI, NTNU curated, TFactS, TRRUST; PMID 15592436, 15706352, 15731768, 19610065
- TP53INP1: TRRUST; PMID 15706352
- TP73: DoRothEA-A, ExTRI, NTNU curated, TFactS, TRRUST; PMID 11101847, 11115495, 11988839, 12766778, 12789260, 14602923, 15210709, 17980704, 18029729, 18521084, 18660752, 19188449 and 3 more
- TRIB2: ExTRI, NTNU curated; PMID 24516045
- TYMS: ExTRI, GEREDB, NTNU curated, SIGNOR, TRRUST; PMID 10914714, 14618416, 14679120, 14726656, 15280655, 7623816, 9748140
- UHRF1: ExTRI, GEREDB, NTNU curated, TRRUST; PMID 12838312, 15361834, 23023523, 24453336
- ULK1: GEREDB, TFactS, TRRUST; PMID 18408756
- UNG: ExTRI, NTNU curated; PMID 7534293
- USP37: SIGNOR; PMID 21596315
- UXT: HTRI (sign from the factor's usual mode); PMID 12629508
- WNT4: ExTRI, NTNU curated (sign from the factor's usual mode); PMID 15964998
- WRAP73: DoRothEA-A (sign from the factor's usual mode); PMID 21310950
- XPC: ExTRI, NTNU curated (sign from the factor's usual mode); PMID 19376752
- XRCC1: ExTRI, GEREDB, NTNU curated, TFactS, TRRUST; PMID 18348985, 19031698
- YBX3: TFactS; PMID 15313206
- ZEB1: TFactS; PMID 17655524

Repressed targets (34):
- ACAN (aggrecan): ExTRI, GEREDB, NTNU curated; PMID 12724423
- AR (androgen receptor): DoRothEA-A, ExTRI, GEREDB, HTRI, NTNU curated, TFactS, TRRUST; PMID 17178887, 21099103, 21099110, 21966451, 22508987
- CASP2 (caspase 2): GEREDB; PMID 18418048
- CKM (creatine kinase, M-type): GEREDB; PMID 8995365
- COL10A1 (collagen type X alpha 1 chain): GEREDB; PMID 12724423
- CTNNB1 (catenin beta 1): ExTRI, NTNU curated; PMID 14706452, 18794899
- DDIT3 (DNA damage inducible transcript 3): ExTRI, NTNU curated, TRRUST; PMID 20971808
- DIRAS3 (DIRAS family GTPase 3): DoRothEA-A, ExTRI, HTRI, NTNU curated, TFactS, TRRUST; PMID 16158053, 16638845, 16757345, 17230502
- DNMT3A (DNA methyltransferase 3 alpha): ExTRI, NTNU curated; PMID 22733537
- FHIT (fragile histidine triad diadenosine triphosphatase): TRRUST; PMID 15044096
- FMN2 (formin 2): ExTRI, NTNU curated, TRRUST; PMID 23839046
- HINFP (histone H4 transcription factor): ExTRI, GEREDB, NTNU curated; PMID 17826007
- hsa-miR-223-3p: ExTRI, NTNU curated; PMID 20029046
- HSPA5 (heat shock protein family A (Hsp70) member 5): DoRothEA-A, ExTRI, HTRI, NTNU curated, SIGNOR, TFactS, TRRUST; PMID 18840615
- IRF3 (interferon regulatory factor 3): ExTRI, GEREDB, NTNU curated, Pavlidis2021, TFactS, TRRUST; PMID 19826915, 21225257, 22464952, 24535579
- ITGA10 (integrin subunit alpha 10): ExTRI, NTNU curated; PMID 24287699
- KRT10 (keratin 10): GEREDB; PMID 10871839
- MCL1 (MCL1 apoptosis regulator, BCL2 family member): ExTRI, NTNU curated, Pavlidis2021, TFactS, TRRUST; PMID 11705881, 11857079, 11896585, 12533675, 9671497
- MDM2 (MDM2 proto-oncogene): ExTRI, NTNU curated, TFactS, TRRUST; PMID 10914734, 20837136
- MYOD1 (myogenic differentiation 1): ExTRI, GEREDB, NTNU curated; PMID 8872611
- PNRC2 (proline rich nuclear receptor coactivator 2): ExTRI, NTNU curated, TFactS, TRRUST; PMID 16181749
- SERPINE1 (serpin family E member 1): ExTRI, NTNU curated, TFactS, TRRUST; PMID 10688648, 11402043, 11559366, 17230448
- SERPINE2 (serpin family E member 2): ExTRI, NTNU curated; PMID 11559366
- SP3 (Sp3 transcription factor): ExTRI, NTNU curated, TFactS; PMID 18342022
- SRF (serum response factor): GEREDB; PMID 8903355
- TAPBP (TAP binding protein): ExTRI, NTNU curated, TFactS; PMID 20663889
- TFAP2A (transcription factor AP-2 alpha): ExTRI, NTNU curated, TFactS; PMID 20805990
- TGM1 (transglutaminase 1): ExTRI, GEREDB, NTNU curated; PMID 10871839, 21248772
- TLR3 (toll like receptor 3): ExTRI, NTNU curated, SIGNOR, TRRUST; PMID 22310660
- TRAF2 (TNF receptor associated factor 2): GEREDB; PMID 10619024
- VEGFA (vascular endothelial growth factor A): ExTRI, GEREDB, NTNU curated, TRRUST; PMID 16835303, 20639906
- WWOX (WW domain containing oxidoreductase): TRRUST; PMID 15044096
- YY1 (YY1 transcription factor): ExTRI, NTNU curated, TFactS; PMID 16918502
- ZNF350 (zinc finger protein 350): TFactS, TRRUST; PMID 20713352, 22768064
